Automatic matches of the figure's words to Homo sapiens gene names (unchecked): DVL2, GSK3B, CTNNB1, AXIN2

Caption: All data showed in present manuscript are in color pattern: orange for protein expression in cytosol, except for GSK-3β that has activity level represented, and green for nuclear expression of transcription factors and mRNA. All hypothetical explanations are in grey and were not measured in this paper. The present work showed that age-related increase in neuroinflammation as indicated by NF-кB activation, increase in TNF-α and decrease of IL-10 levels, combined with a basal reduction in the pAKT increasing GSK-3β activity, what can be related to a decrease in DVL-2/β-CATENIN pathway in hippocampus in the presence of high levels of serum GCs, may predispose an effect of specific factor in the manifestation of age-related degenerative disorders. In fact, in response to the neuroinflammatory status and decrease of DVL-2 linked to β-CATENIN pathway in hippocampus, microglia should become activated and high levels of glutamate (GLU) is frequently associated with impaired handling of extracellular GLU by gliotic astrocyte [–].
Paper: Age-related neuroinflammation and changes in AKT-GSK-3β and WNT/ β-CATENIN signaling in rat hippocampus. Ana Maria Marques Orellana, et al. Aging (Albany NY). 2015 Dec;7(12):1094-1108. PMC4712335, Figure 8
Pathway figure: Age-related neuroinflammation and changes in AKT-GSK-3B and WNT/ Beta-CATENIN signaling in rat hippocampus
